C1y-C1z:*-N4y:C1a+C1y+O2x-C1a+C1y+O2x; N4x-N4y:*-C1z:C8y+C8y-C8y+C8y
KEGG reaction class RC03362 (atom-type changes at the reaction centre, the different atoms and the matched atoms)
